Data on one enzyme class from the literature (BRENDA) (part 3 of 5)
Reaction: Hydrolysis of (1->6)-alpha-D-glucosidic linkages in some oligosaccharides produced from starch and glycogen by EC 3.2.1.1 (alpha-amylase), and in isomaltose

Ki:
- Ki-value: 13.1 g/l with corn maltodextrin as a substrate for the supernatant after immunoprecipitation of sucrase-isomaltase complex (Sup-SI). Ki-value: 70.5 g/l with alpha-limit dextrin as a substrate for the supernatant after immunoprecipitation of sucrase-isomaltase complex (Sup-SI); Homo sapiens [Quezada-Calvillo 2008]
- inhibition kinetics; Saccharomyces cerevisiae [Lohse 2000]
- 0.000007 mM for 3'-O-methylponkoranol (versus the C-terminal subunit, pH and temperature not specified in the publication); Homo sapiens [Eskandari 2011]
- 0.000012 mM for de-O-sulfonated kotalanol (N-terminal cataklytic domain, pH and temperature not specified in the publication); Homo sapiens [Jones 2011]
- 0.000035 mM for 3'-O-methylponkoranol (versus the N-terminal subunit, pH and temperature not specified in the publication); Homo sapiens [Eskandari 2011]
- 0.000103 mM for de-O-sulfonated ponkoranol (versus the C-terminal subunit, pH and temperature not specified in the publication); Homo sapiens [Eskandari 2011]
- 0.000148 mM for miglitol (N-terminal cataklytic domain, pH and temperature not specified in the publication); Homo sapiens [Jones 2011]
- 0.00016 mM for blintol (N-terminal cataklytic domain, pH and temperature not specified in the publication); Homo sapiens [Jones 2011]
- 0.00027 mM for (-)-1-azafagomine (pH 6.8, 25°C); Saccharomyces cerevisiae [Lohse 2000]
- 0.000277 mM for salacinol (N-terminal cataklytic domain, pH and temperature not specified in the publication); Homo sapiens [Jones 2011]
- 0.000302 mM for de-O-sulfonated ponkoranol (versus the N-terminal subunit, pH and temperature not specified in the publication); Homo sapiens [Eskandari 2011]
- 0.0006 mM for kotalanol; Homo sapiens [Sim 2010]
- 0.0006 mM for kotalanol (N-terminal cataklytic domain, pH and temperature not specified in the publication); Homo sapiens [Jones 2011]
- 0.0058 mM for isofagomine (pH 6.8, 25°C); Saccharomyces cerevisiae [Lohse 2000]
- 0.014 mM for acarbose; Homo sapiens [Sim 2010]
- 0.014 mM for acarbose (N-terminal cataklytic domain, pH and temperature not specified in the publication); Homo sapiens [Jones 2011]
- 12 mM for 4-nitrophenyl alpha-D-glucopyranoside (pH 7.0, 30°C); Saccharomyces cerevisiae [Deng 2014]
- 188 mM for isomaltose (pH 7.0, 30°C); Saccharomyces cerevisiae [Deng 2014]
- 2-5 mM for 4-nitrophenyl alpha-D-glucopyranoside (pH 7.0, 30°C); Saccharomyces cerevisiae [Deng 2014]
- 246 mM for isomaltose (pH 7.0, 30°C); Saccharomyces cerevisiae [Deng 2014]
- 248 mM for isomaltose (pH 7.0, 30°C); Saccharomyces cerevisiae [Deng 2014]
- 574 mM for methyl alpha-D-glucopyranoside (pH 7.0, 30°C); Saccharomyces cerevisiae [Deng 2014]
- 600 mM for methyl alpha-D-glucopyranoside (pH 7.0, 30°C); Saccharomyces cerevisiae [Deng 2014]
- 686 mM for palatinose (pH 7.0, 30°C); Saccharomyces cerevisiae [Deng 2014]
- 690 mM for palatinose (pH 7.0, 30°C); Saccharomyces cerevisiae [Deng 2014]
- 9.8 mM for 4-nitrophenyl alpha-D-glucopyranoside (pH 7.0, 30°C); Saccharomyces cerevisiae [Deng 2014]

IC50:
- 0.00005 mM for 2,5-dideoxy-2,5-imino-L-mannitol; Rattus sp. [Minami 2008]
- 0.00008 mM for 1,4-dideoxy-1,4-imino-L-arabinitol; Rattus sp. [Minami 2008]
- 0.00022 mM for (2S,3S,4S,5S)-2-[4-(3,5-difluorophenyl)butyl]-5-(hydroxymethyl)pyrrolidine-3,4-diol (pH 6.8, 37°C); Rattus norvegicus [Natori 2014]
- 0.00063 mM for (2S,3S,4S,5S)-2-(hydroxymethyl)-5-[3-(4-methylphenyl)propyl]pyrrolidine-3,4-diol (pH 6.8, 37°C); Rattus norvegicus [Natori 2014]
- 0.0018 mM for (2S,3S,4S,5S)-2-(hydroxymethyl)-5-[4-(4-methoxyphenyl)butyl]pyrrolidine-3,4-diol (pH 6.8, 37°C); Rattus norvegicus [Natori 2014]
- 0.0057 mM for 1,4-dideoxy-1,4-((S)-[(2S,3S)-2,4-dihydroxy-3-(sulfooxy)butyl]episulfoniumylidene)-D-arabinitol; Rattus sp. [Minami 2008]
- 0.0058 mM for 1,4-dideoxy-1,4-imino-D-arabinitol; Rattus sp. [Minami 2008]
- 0.07 mM for 1,4-dideoxy-1,4-(hydroxyethyliminiumyl)-D-arabinitol; Rattus sp. [Minami 2008]
- 0.09 mM for 2,5-dideoxy-2,5-imino-D-mannitol; Rattus sp. [Minami 2008]
- 0.14 mM for (2R,3S,4S)-1-[(2S,3S)-3-(benzyloxy)-2,4-dihydroxybutyl]-3,4-dihydroxy-2-(hydroxymethyl)tetrahydrothiophenium (pH and temperature not specified in the publication); Homo sapiens [Eskandari 2011]
- 0.15 mM for 2,5-dideoxy-2,5-imino-D-glucitol; Rattus sp. [Minami 2008]
- 0.27 mM for (2R,3S,4S)-1-[(2S,3S)-3-ethoxy-2,4-dihydroxybutyl]-3,4-dihydroxy-2-(hydroxymethyl)tetrahydrothiophenium (pH and temperature not specified in the publication); Homo sapiens [Eskandari 2011]
- 0.3 mM for de-O-sulfonated salacinol (pH and temperature not specified in the publication); Homo sapiens [Eskandari 2011]
- 0.39 mM for (2R,3S,4S)-1-[(2S,3S)-2,4-dihydroxy-3-methoxybutyl]-3,4-dihydroxy-2-(hydroxymethyl)tetrahydrothiophenium (pH and temperature not specified in the publication); Homo sapiens [Eskandari 2011]
- 0.64 mM for 1,4-dideoxy-1,4-((S)-[(2S,3S)-2,4-dihydroxy-3-butyl]episulfoniumylidene)-D-arabinitol; Rattus sp. [Minami 2008]
- 0.73 mM for 1,4-imino-1,2,4-trideoxy-D-arabinitol; Rattus sp. [Minami 2008]
- 0.95 mM for (2R,3S,4S)-1-[(2S,3S)-2,4-dihydroxy-3-(tridecyloxy)butyl]-3,4-dihydroxy-2-(hydroxymethyl)tetrahydrothiophenium (pH and temperature not specified in the publication); Homo sapiens [Eskandari 2011]
- 1 mM for 1,4-anhydro-4-thio-D-arabinitol; Rattus sp. [Minami 2008]
- 1.3 mM for salacinol (pH and temperature not specified in the publication); Homo sapiens [Eskandari 2011]
- for acarbose (IC50 value 0.2727 mg/ml, pH not specified in the publication, temperature not specified in the publication); Saccharomyces cerevisiae [Sakulkeo 2022]
- for N-trans-coumaroyltyramine (IC50 value 0.0009 mg/ml, pH not specified in the publication, temperature not specified in the publication); Saccharomyces cerevisiae [Sakulkeo 2022]
- for N-trans-feruloyltyramine (IC50 value 0.0299 mg/ml, pH not specified in the publication, temperature not specified in the publication); Saccharomyces cerevisiae [Sakulkeo 2022]
- for scopoletin (IC50 value 0.111 mg/ml, pH not specified in the publication, temperature not specified in the publication); Saccharomyces cerevisiae [Sakulkeo 2022]

KM:
- Km-value: 9.89 g/l with corn maltodextrin as a substrate for the immunoprecipitated human sucrase-isomaltase complex. Km-value: 5.78 g/l with alpha-limit dextrin as a substrate for the immunoprecipitated human sucrase-isomaltase complex. Km-value: 0.02 g/l with corn maltodextrin as a substrate for the supernatant after immunoprecipitation of sucrase-isomaltase complex (Sup-SI). Km-value: 0.29 g/l with alpha-limit dextrin as a substrate for the supernatant after immunoprecipitation of sucrase-isomaltase complex (Sup-SI); Homo sapiens [Quezada-Calvillo 2008]
- Michaelis-Menten kinetics; Homo sapiens [Gericke 2017]
- kinetics, transition state stabilization energy; Saccharomyces cerevisiae [Frandsen 2002]
- 0.012 mM for 4-nitrophenyl alpha-D-glucopyranoside (recombinant mutant D199N, pH 7.0, 35°C); Bacillus cereus [Watanabe 2001]
- 0.015 mM for 4-nitrophenyl alpha-D-glucopyranoside (recombinant mutant E255Q, pH 7.0, 35°C); Bacillus cereus [Watanabe 2001]
- 0.13 mM for maltose; Bacillus subtilis [Schönert 1998]
- 0.17 mM for p-nitrophenyl alpha-D-glucopyranoside; Weizmannia coagulans [Suzuki 1986]
- 0.21 mM for p-nitrophenyl-alpha-D-glucopyranoside; Bacillus subtilis [Schönert 1998]
- 0.24 mM for p-nitrophenyl-alpha-D-glucopyranoside; Parageobacillus thermoglucosidasius [Suzuki 1979]
- 0.35 mM for 4-nitrophenyl alpha-D-glucopyranoside (pH 7.0, 30°C); Saccharomyces cerevisiae [Deng 2014]
- 0.45 mM for isomaltose; Bacillus subtilis [Schönert 1998]
- 0.48 mM for 4-nitrophenyl alpha-D-glucopyranoside (pH 7.0, 30°C); Saccharomyces cerevisiae [Deng 2014]
- 0.51 mM for p-nitrophenyl-alpha-D-glucopyranoside; Thermoanaerobium sp. [Plant 1988]
- 0.58 mM for 4-nitrophenyl alpha-D-glucopyranoside (pH 7.0, 30°C); Saccharomyces cerevisiae [Deng 2014]
- 0.8 mM for 4-nitrophenyl alpha-D-glucopyranoside (recombinant wild-type enzyme, pH 7.0, 35°C); Bacillus cereus [Watanabe 2001]
- 0.81 mM for p-nitrophenyl-alpha-D-glucopyranoside; Bacillus cereus [Suzuki 1982a]
- 0.89 mM for 4-nitrophenyl alpha-D-glucopyranoside (pH 7.0, 30°C); Saccharomyces cerevisiae [Deng 2014]
- 0.99 mM for 4-nitrophenyl alpha-D-glucopyranoside (recombinant mutant H103N, pH 7.0, 35°C); Bacillus cereus [Watanabe 2001]
- 1 mM for Panitol; Bacillus sp. F5 [Yamamoto 1990]
- 1 mM for panose; Bacillus sp. F5 [Yamamoto 1990]
- 1.05 mM for 4-nitrophenyl alpha-D-glucopyranoside (pH 6.5, 30°C); Bifidobacterium adolescentis [van den Broek 2003]
- 1.3 mM for 4-nitrophenyl alpha-D-glucopyranoside (in 100 mM MES buffer, pH 6.5, at 37°C); Homo sapiens [Sim 2010]
- 1.3 mM for 4-nitrophenyl alpha-D-glucopyranoside (pH 6.8, 30°C); Saccharomyces cerevisiae [Frandsen 2002]
- 1.7 mM for isomaltotriose; Bacillus sp. F5 [Yamamoto 1990]
- 1.76 mM for 4-nitrophenyl alpha-D-glucopyranoside; Arthrobacter globiformis [Yamaguchi 2004]
- 1.9 mM for maltotriose; Bacillus sp. F5 [Yamamoto 1990]
- 10.2 mM for sucrose; Bacillus subtilis [Schönert 1998]
- 10.4 mM for panose; Bifidobacterium breve [Pokusaeva 2009]
- 11 mM for isomaltohexaose; Bacillus cereus [Suzuki 1982a]
- 11 mM for isomaltotriose; Parageobacillus thermoglucosidasius [Suzuki 1979]
- 11 mM for palatinose (pH 7.0, 30°C); Saccharomyces cerevisiae [Deng 2014]
- 11.1 mM for isomaltose (in 100 mM MES buffer, pH 6.5, at 37°C); Homo sapiens [Sim 2010]
- 116 mM for sucrose (pH 7.0, 30°C); Saccharomyces cerevisiae [Deng 2014]
- 12 mM for palatinose (pH 7.0, 30°C); Saccharomyces cerevisiae [Deng 2014]
- 12.8 mM for isomaltose (wild-type sucrase-isomaltase); Suncus murinus [Takesue 2001]
- 128 mM for isomaltriose (pH 7.0, 30°C); Saccharomyces cerevisiae [Deng 2014]
- 13 mM for isomaltopentaose; Weizmannia coagulans [Suzuki 1986]
- 13 mM for isomaltose (mutant N342T, pH 7.2, 35°C); Bacillus sp. (in: Bacteria) [Noguchi 2003]
- 13 mM for isomaltose (pH 7.0, 30°C); Saccharomyces cerevisiae [Deng 2014]
- 13 mM for isomaltotetraose; Parageobacillus thermoglucosidasius [Suzuki 1979]
- 13.3 mM for 4-nitrophenyl alpha-D-glucopyranoside (recombinant mutant H328N, pH 7.0, 35°C); Bacillus cereus [Watanabe 2001]
- 13.3 mM for maltose; Bacillus sp. F5 [Yamamoto 1990]
- 13.6 mM for isomaltose (mutant isomaltase); Suncus murinus [Takesue 2001]
- 14 mM for isomaltose (mutant P273G, pH 7.2, 35°C); Bacillus sp. (in: Bacteria) [Noguchi 2003]
- 14 mM for trehalose (mutant P273G, pH 7.2, 35°C); Bacillus sp. (in: Bacteria) [Noguchi 2003]
- 144 mM for sucrose (pH 7.0, 30°C); Saccharomyces cerevisiae [Deng 2014]
- 147 mM for sucrose (pH 7.0, 30°C); Saccharomyces cerevisiae [Deng 2014]
- 15 mM for isomaltohexaose; Weizmannia coagulans [Suzuki 1986]
- 15 mM for methyl alpha-D-glucopyranoside (pH 7.0, 30°C); Saccharomyces cerevisiae [Deng 2014]
- 15 mM for panose; Bifidobacterium breve [Pokusaeva 2009]
- 16.7 mM for isomaltotriose; Bifidobacterium breve [Pokusaeva 2009]
- 17 mM for isomaltose (pH 7.0, 30°C); Saccharomyces cerevisiae [Deng 2014]
- 18 mM for palatinose (pH 7.0, 30°C); Saccharomyces cerevisiae [Deng 2014]
- 191 mM for sucrose (pH 7.0, 30°C); Saccharomyces cerevisiae [Deng 2014]
- 2 mM for trehalose (mutant P273G/N342T, pH 7.2, 35°C); Bacillus sp. (in: Bacteria) [Noguchi 2003]
- 2.2 mM for phenyl-alpha-D-glucopyranoside; Bacillus cereus [Suzuki 1982a]
- 2.4 mM for maltose (33 mM sodium maleate buffer, pH 6.8); Zalophus californianus [Wacker 1984]
- 2.5 mM for isomaltose (33 mM sodium maleate buffer, pH 6.8); Zalophus californianus [Wacker 1984]
- 2.8 mM for isomaltotetraose; Bacillus cereus [Suzuki 1982a]
- 20 mM for isomaltose (mutant P273G/N342T, pH 7.2, 35°C); Bacillus sp. (in: Bacteria) [Noguchi 2003]
- 21 mM for isomaltopentaose; Parageobacillus thermoglucosidasius [Suzuki 1979]
- 22.9 mM for Trehalulose; Bifidobacterium breve [Pokusaeva 2009]
- 24.1 mM for isomaltose; Arthrobacter globiformis [Yamaguchi 2004]
- 244.5 mM for isomaltulose (pH 5.5, 30°C, recombinant His-tagged enzyme); Lactiplantibacillus plantarum subsp. plantarum [Delgado 2017]
- 27 mM for methyl alpha-D-glucopyranoside (pH 7.0, 30°C); Saccharomyces cerevisiae [Deng 2014]
- 27.2 mM for palatinose; Bifidobacterium breve [Pokusaeva 2009]
- 27.5 mM for sucrose (wild-type sucrase-isomaltase); Suncus murinus [Takesue 2001]
- 28 mM for methyl alpha-D-glucopyranoside (pH 7.0, 30°C); Saccharomyces cerevisiae [Deng 2014]
- 3 mM for isomaltose; Weizmannia coagulans [Suzuki 1986]
- 3 mM for isomaltotriose; Bacillus cereus [Suzuki 1982a]
- 3.3 mM for isomaltose; Parageobacillus thermoglucosidasius [Suzuki 1979]
- 3.33 mM for isomaltose; Bacillus sp. F5 [Yamamoto 1990]
- 3.5 mM for palatinose (33 mM sodium maleate buffer, pH 6.8); Zalophus californianus [Wacker 1984]
- 3.6 mM for maltopentose (IP-SI, immunoprecipitated human sucrase-isomaltase complex); Homo sapiens [Quezada-Calvillo 2008]
- 3.79 mM for maltotetrose (IP-SI, immunoprecipitated human sucrase-isomaltase complex); Homo sapiens [Quezada-Calvillo 2008]
- 30.2 mM for Trehalulose; Bifidobacterium breve [Pokusaeva 2009]
- 31.15 mM for trehalose; Bifidobacterium breve [Pokusaeva 2009]
- 320 mM for trehalose (wild-type enzyme, pH 7.2, 35°C); Bacillus sp. (in: Bacteria) [Noguchi 2003]
- 33.6 mM for trehalose; Bifidobacterium breve [Pokusaeva 2009]
- 37 mM for isomaltose (pH 7.0, 30°C); Saccharomyces cerevisiae [Deng 2014]
- 4 mM for maltotriitol; Bacillus sp. F5 [Yamamoto 1990]
- 4.4 mM for isomaltotriose; Weizmannia coagulans [Suzuki 1986]
- 4.6 mM for isomaltopentaose; Bacillus cereus [Suzuki 1982a]
- 5.3 mM for isomaltose (wild-type enzyme, pH 7.2, 35°C); Bacillus sp. (in: Bacteria) [Noguchi 2003]
- 5.5 mM for isomaltotriose; Bifidobacterium breve [Pokusaeva 2009]
- 5.55 mM for maltotriose (IP-SI, immunoprecipitated human sucrase-isomaltase complex); Homo sapiens [Quezada-Calvillo 2008]
- 6.2 mM for isomaltose; Bacillus cereus [Suzuki 1982a]
- 6.22 mM for isomaltose (pH 5.5, 30°C, recombinant His-tagged enzyme); Lactiplantibacillus plantarum subsp. plantarum [Delgado 2017]
- 6.83 mM for maltose (IP-SI, immunoprecipitated human sucrase-isomaltase complex); Homo sapiens [Quezada-Calvillo 2008]
- 6.9 mM for isomaltose (pH 6.8, 30°C); Saccharomyces cerevisiae [Frandsen 2002]
- 62.8 mM for maltose (mutant isomaltase); Suncus murinus [Takesue 2001]
- 7 mM for maltose (wild-type sucrase-isomaltase); Suncus murinus [Takesue 2001]
- 7 mM for palatinose (pH 7.0, 30°C); Saccharomyces cerevisiae [Deng 2014]
- 7.1 mM for maltose (in 100 mM MES buffer, pH 6.5, at 37°C); Homo sapiens [Sim 2010]
- 7.1 mM for palatinose; Bifidobacterium breve [Pokusaeva 2009]
- 7.4 mM for isomaltotetraose; Weizmannia coagulans [Suzuki 1986]
- 72 mM for isomaltriose (pH 7.0, 30°C); Saccharomyces cerevisiae [Deng 2014]
- 8.3 mM for isomaltose; Bifidobacterium breve [Pokusaeva 2009]
- 8.9 mM for isomaltose (recombinant wild-type enzyme, pH 6.2, 37°C); Homo sapiens [Gericke 2017]
- 83 mM for isomaltriose (pH 7.0, 30°C); Saccharomyces cerevisiae [Deng 2014]
- 9 mM for isomaltose; Bifidobacterium breve [Pokusaeva 2009]
- 9.5 mM for panose; Parageobacillus thermoglucosidasius [Suzuki 1979]
- 9.8 mM for isomaltose (recombinant wild-type enzyme, pH 6.2, 37°C, in presence of 0.7 mM glucose); Homo sapiens [Gericke 2017]

kcat:
- 0.18 s-1 for 4-nitrophenyl alpha-D-glucopyranoside (recombinant mutant D199N, pH 7.0, 35°C); Bacillus cereus [Watanabe 2001]
- 0.39 s-1 for 4-nitrophenyl alpha-D-glucopyranoside (recombinant mutant E255Q, pH 7.0, 35°C); Bacillus cereus [Watanabe 2001]
- 101 s-1 for isomaltose (pH 7.0, 30°C); Saccharomyces cerevisiae [Deng 2014]
- 103 s-1 for isomaltose (pH 7.0, 30°C); Saccharomyces cerevisiae [Deng 2014]
- 104 s-1 for palatinose (pH 7.0, 30°C); Saccharomyces cerevisiae [Deng 2014]
- 12 s-1 for isomaltotriose; Bifidobacterium breve [Pokusaeva 2009]
- 12.4 s-1 for palatinose; Bifidobacterium breve [Pokusaeva 2009]
- 12.5 s-1 for isomaltotriose; Bifidobacterium breve [Pokusaeva 2009]
- 129 s-1 for 4-nitrophenyl alpha-D-glucopyranoside (pH 6.8, 30°C); Saccharomyces cerevisiae [Frandsen 2002]
- 13 s-1 for palatinose; Bifidobacterium breve [Pokusaeva 2009]
- 137 s-1 for maltose (in 100 mM MES buffer, pH 6.5, at 37°C); Homo sapiens [Sim 2010]
- 14 s-1 for 4-nitrophenyl alpha-D-glucopyranoside (pH 7.0, 30°C); Saccharomyces cerevisiae [Deng 2014]
- 14 s-1 for methyl alpha-D-glucopyranoside (pH 7.0, 30°C); Saccharomyces cerevisiae [Deng 2014]
- 15 s-1 for isomaltose (pH 7.0, 30°C); Saccharomyces cerevisiae [Deng 2014]
- 15 s-1 for isomaltriose (pH 7.0, 30°C); Saccharomyces cerevisiae [Deng 2014]
- 17 s-1 for 4-nitrophenyl alpha-D-glucopyranoside (in 100 mM MES buffer, pH 6.5, at 37°C); Homo sapiens [Sim 2010]
- 18 s-1 for isomaltriose (pH 7.0, 30°C); Saccharomyces cerevisiae [Deng 2014]
- 21 s-1 for isomaltriose (pH 7.0, 30°C); Saccharomyces cerevisiae [Deng 2014]
- 25 s-1 for sucrose (pH 7.0, 30°C); Saccharomyces cerevisiae [Deng 2014]
- 28.7 s-1 for panose; Bifidobacterium breve [Pokusaeva 2009]
- 3.11 s-1 for 4-nitrophenyl alpha-D-glucopyranoside (recombinant mutant H328N, pH 7.0, 35°C); Bacillus cereus [Watanabe 2001]
- 3.8 s-1 for sucrose (pH 7.0, 30°C); Saccharomyces cerevisiae [Deng 2014]
- 30 s-1 for panose; Bifidobacterium breve [Pokusaeva 2009]
- 30.8 s-1 for isomaltose; Bifidobacterium breve [Pokusaeva 2009]
- 33.3 s-1 for isomaltose (pH 6.8, 30°C); Saccharomyces cerevisiae [Frandsen 2002]
- 35.4 s-1 for Trehalulose; Bifidobacterium breve [Pokusaeva 2009]
- 352 s-1 for 4-nitrophenyl alpha-D-glucopyranoside (recombinant mutant H103N, pH 7.0, 35°C); Bacillus cereus [Watanabe 2001]
- 36.3 s-1 for isomaltose; Bifidobacterium breve [Pokusaeva 2009]
- 38.7 s-1 for Trehalulose; Bifidobacterium breve [Pokusaeva 2009]
- 41 s-1 for isomaltose; Arthrobacter globiformis [Yamaguchi 2004]
- 483 s-1 for 4-nitrophenyl alpha-D-glucopyranoside (recombinant wild-type enzyme, pH 7.0, 35°C); Bacillus cereus [Watanabe 2001]
- 5.8 s-1 for trehalose; Bifidobacterium breve [Pokusaeva 2009]
- 51 s-1 for sucrose (pH 7.0, 30°C); Saccharomyces cerevisiae [Deng 2014]
- 55 s-1 for sucrose (pH 7.0, 30°C); Saccharomyces cerevisiae [Deng 2014]
- 56 s-1 for palatinose (pH 7.0, 30°C); Saccharomyces cerevisiae [Deng 2014]
- 6 s-1 for palatinose (pH 7.0, 30°C); Saccharomyces cerevisiae [Deng 2014]
- 697 s-1 for 4-nitrophenyl alpha-D-glucopyranoside; Arthrobacter globiformis [Yamaguchi 2004]
- 7.1 s-1 for 4-nitrophenyl alpha-D-glucopyranoside (pH 7.0, 30°C); Saccharomyces cerevisiae [Deng 2014]
- 7.3 s-1 for trehalose; Bifidobacterium breve [Pokusaeva 2009]
- 78 s-1 for palatinose (pH 7.0, 30°C); Saccharomyces cerevisiae [Deng 2014]
- 8.7 s-1 for 4-nitrophenyl alpha-D-glucopyranoside (pH 7.0, 30°C); Saccharomyces cerevisiae [Deng 2014]
- 84 s-1 for methyl alpha-D-glucopyranoside (pH 7.0, 30°C); Saccharomyces cerevisiae [Deng 2014]
- 88 s-1 for methyl alpha-D-glucopyranoside (pH 7.0, 30°C); Saccharomyces cerevisiae [Deng 2014]
- 97 s-1 for isomaltose (in 100 mM MES buffer, pH 6.5, at 37°C); Homo sapiens [Sim 2010]
- 97 s-1 for isomaltose (pH 7.0, 30°C); Saccharomyces cerevisiae [Deng 2014]

kcat/KM:
- 0.02 mM-1 s-1 for sucrose (pH 7.0, 30°C); Saccharomyces cerevisiae [Deng 2014]
- 0.16 mM-1 s-1 for isomaltriose (pH 7.0, 30°C); Saccharomyces cerevisiae [Deng 2014]
- 0.21 mM-1 s-1 for isomaltriose (pH 7.0, 30°C); Saccharomyces cerevisiae [Deng 2014]
- 0.22 mM-1 s-1 for isomaltriose (pH 7.0, 30°C); Saccharomyces cerevisiae [Deng 2014]
- 0.22 mM-1 s-1 for sucrose (pH 7.0, 30°C); Saccharomyces cerevisiae [Deng 2014]
- 0.35 mM-1 s-1 for sucrose (pH 7.0, 30°C); Saccharomyces cerevisiae [Deng 2014]
- 0.38 mM-1 s-1 for sucrose (pH 7.0, 30°C); Saccharomyces cerevisiae [Deng 2014]
- 0.41 mM-1 s-1 for isomaltose (pH 7.0, 30°C); Saccharomyces cerevisiae [Deng 2014]
- 0.8 mM-1 s-1 for palatinose (pH 7.0, 30°C); Saccharomyces cerevisiae [Deng 2014]
- 0.9 mM-1 s-1 for methyl alpha-D-glucopyranoside (pH 7.0, 30°C); Saccharomyces cerevisiae [Deng 2014]
- 13 mM-1 s-1 for 4-nitrophenyl alpha-D-glucopyranoside (in 100 mM MES buffer, pH 6.5, at 37°C); Homo sapiens [Sim 2010]
- 15 mM-1 s-1 for 4-nitrophenyl alpha-D-glucopyranoside (pH 7.0, 30°C); Saccharomyces cerevisiae [Deng 2014]
- 16 mM-1 s-1 for 4-nitrophenyl alpha-D-glucopyranoside (pH 7.0, 30°C); Saccharomyces cerevisiae [Deng 2014]
- 19 mM-1 s-1 for maltose (in 100 mM MES buffer, pH 6.5, at 37°C); Homo sapiens [Sim 2010]
- 20 mM-1 s-1 for 4-nitrophenyl alpha-D-glucopyranoside (pH 7.0, 30°C); Saccharomyces cerevisiae [Deng 2014]
- 28 mM-1 s-1 for 4-nitrophenyl alpha-D-glucopyranoside (pH 7.0, 30°C); Saccharomyces cerevisiae [Deng 2014]
- 3.1 mM-1 s-1 for methyl alpha-D-glucopyranoside (pH 7.0, 30°C); Saccharomyces cerevisiae [Deng 2014]
- 4.3 mM-1 s-1 for palatinose (pH 7.0, 30°C); Saccharomyces cerevisiae [Deng 2014]
- 5 mM-1 s-1 for palatinose (pH 7.0, 30°C); Saccharomyces cerevisiae [Deng 2014]
- 5.6 mM-1 s-1 for isomaltose (pH 7.0, 30°C); Saccharomyces cerevisiae [Deng 2014]
- 5.7 mM-1 s-1 for isomaltose (pH 7.0, 30°C); Saccharomyces cerevisiae [Deng 2014]
- 8 mM-1 s-1 for isomaltose (pH 7.0, 30°C); Saccharomyces cerevisiae [Deng 2014]
- 9 mM-1 s-1 for isomaltose (in 100 mM MES buffer, pH 6.5, at 37°C); Homo sapiens [Sim 2010]
- 9.4 mM-1 s-1 for palatinose (pH 7.0, 30°C); Saccharomyces cerevisiae [Deng 2014]

Specific activity:
- Vmax is 0.4789 mM/mg/min; Lactiplantibacillus plantarum subsp. plantarum [Delgado 2017]
- catalytic efficiency with different substrates, substrate specificity; Saccharomyces cerevisiae [Frandsen 2002]
- 0.3 µmol/min/mg (mutant SIQ/P, 37°C); Homo sapiens [Proepsting 2003]
- 0.4 µmol/min/mg (maltulose); Bifidobacterium breve [Pokusaeva 2009]
- 0.4 µmol/min/mg (nigerose); Bifidobacterium breve [Pokusaeva 2009]
- 0.5 µmol/min/mg (turanose); Bifidobacterium breve [Pokusaeva 2009]
- 0.7 µmol/min/mg (nigerose); Bifidobacterium breve [Pokusaeva 2009]
- 1.02 µmol/min/mg (purified enzyme, palatinose as substrate); Anser anser [Galand 1990]
- 1.1 µmol/min/mg (maltulose); Bifidobacterium breve [Pokusaeva 2009]
- 1.2 µmol/min/mg (substrate sucrose, pH 7.0, 30°C); Saccharomyces cerevisiae [Deng 2014]
- 1.6 µmol/min/mg (trehalose); Bifidobacterium breve [Pokusaeva 2009]
- 1.6 µmol/min/mg (turanose); Bifidobacterium breve [Pokusaeva 2009]
- 10 µmol/min/mg (substrate 4-nitrophenyl alpha-D-glucopyranoside, pH 7.0, 30°C); Saccharomyces cerevisiae [Deng 2014]
- 10 µmol/min/mg (trehalulose); Bifidobacterium breve [Pokusaeva 2009]
- 10.2 µmol/min/mg (substrate sucrose, pH 7.0, 30°C); Saccharomyces cerevisiae [Deng 2014]
- 11 µmol/min/mg (substrate methyl alpha-D-glucopyranoside, pH 7.0, 30°C); Saccharomyces cerevisiae [Deng 2014]
- 11.7 µmol/min/mg (trehalulose); Bifidobacterium breve [Pokusaeva 2009]
- 12.3 µmol/min/mg (purified mutant sucrase-free isomaltase, isomaltase activity); Suncus murinus [Takesue 2001]
- 14.1 µmol/min/mg (isomaltose); Bifidobacterium breve [Pokusaeva 2009]
- 14.5 µmol/min/mg (purified wild-type sucrase-isomaltase, maltase activity); Suncus murinus [Takesue 2001]
- 18.6 µmol/min/mg (substrate sucrose, pH 7.0, 30°C); Saccharomyces cerevisiae [Deng 2014]
- 19.3 µmol/min/mg (panose); Bifidobacterium breve [Pokusaeva 2009]
- 19.7 µmol/min/mg (substrate sucrose, pH 7.0, 30°C); Saccharomyces cerevisiae [Deng 2014]
- 2 µmol/min/mg (trehalose); Bifidobacterium breve [Pokusaeva 2009]
- 2.12 µmol/min/mg (purified mutant sucrase-free isomaltase, maltase activity); Suncus murinus [Takesue 2001]
- 2.3 µmol/min/mg (purified enzyme, isomaltose as substrate); Homo sapiens [Kano 1996]
- 2.6 µmol/min/mg (mutant SIQ/P, 20°C); Homo sapiens [Proepsting 2003]
- 2.8 µmol/min/mg (wild-type enzyme, 20°C); Homo sapiens [Proepsting 2003]
- 20.4 µmol/min/mg (isomaltose); Bifidobacterium breve [Pokusaeva 2009]
- 218 µmol/min/mg (1120fold purified enzyme); Bacillus cereus [Suzuki 1983]
- 23 µmol/min/mg (panose); Bifidobacterium breve [Pokusaeva 2009]
- 3.1 µmol/min/mg (wild-type enzyme, 37°C); Homo sapiens [Proepsting 2003]
- 3.2 µmol/min/mg (palatinose); Bifidobacterium breve [Pokusaeva 2009]
- 3.9 µmol/min/mg (substrate 4-nitrophenyl alpha-D-glucopyranoside, pH 7.0, 30°C); Saccharomyces cerevisiae [Deng 2014]
- 313 µmol/min/mg (purified enzyme after expression in Escherichia coli, p-nitrophenyl-alpha-D-glucopyranoside as substrate); Parageobacillus thermoglucosidasius [Watanabe 1989]
- 34.2 µmol/min/mg (purified enzyme, isomaltose as substrate); Bacillus sp. F5 [Yamamoto 1990]
- 39 µmol/min/mg (substrate palatinose, pH 7.0, 30°C); Saccharomyces cerevisiae [Deng 2014]
- 4.1 µmol/min/mg (palatinose); Bifidobacterium breve [Pokusaeva 2009]
- 4.5 µmol/min/mg (with isomaltose as substrate); Zalophus californianus [Wacker 1984]
- 5 µmol/min/mg (substrate palatinose, pH 7.0, 30°C); Saccharomyces cerevisiae [Deng 2014]
- 5.1 µmol/min/mg (purified recombinant enzyme + coexpressed DnaJ, DnaK, and GrpE); Parageobacillus thermoglucosidasius [Watanabe 2002]
- 5.19 µmol/min/mg (purified enzyme, p-nitrophenyl-alpha-D-glucopyranoside as substrate); Thermoanaerobium sp. [Plant 1988]
- 5.8 µmol/min/mg (substrate 4-nitrophenyl alpha-D-glucopyranoside, pH 7.0, 30°C); Saccharomyces cerevisiae [Deng 2014]
- 52 µmol/min/mg (substrate methyl alpha-D-glucopyranoside, pH 7.0, 30°C); Saccharomyces cerevisiae [Deng 2014]
- 52 µmol/min/mg (substrate palatinose, pH 7.0, 30°C); Saccharomyces cerevisiae [Deng 2014]
- 54 µmol/min/mg (substrate isomaltose, pH 7.0, 30°C); Saccharomyces cerevisiae [Deng 2014]
- 55 µmol/min/mg (substrate methyl alpha-D-glucopyranoside, pH 7.0, 30°C); Saccharomyces cerevisiae [Deng 2014]
- 6.07 µmol/min/mg (purified recombinant enzyme); Parageobacillus thermoglucosidasius [Watanabe 2002]
- 60 µmol/min/mg (substrate isomaltose, pH 7.0, 30°C); Saccharomyces cerevisiae [Deng 2014]
- 65 µmol/min/mg (substrate isomaltose, pH 7.0, 30°C); Saccharomyces cerevisiae [Deng 2014]
- 7 µmol/min/mg (isomaltotriose); Bifidobacterium breve [Pokusaeva 2009]
- 7.2 µmol/min/mg (substrate isomaltose, pH 7.0, 30°C); Saccharomyces cerevisiae [Deng 2014]
- 7.6 µmol/min/mg (substrate isomaltriose, pH 7.0, 30°C); Saccharomyces cerevisiae [Deng 2014]
- 7.7 µmol/min/mg (substrate 4-nitrophenyl alpha-D-glucopyranoside, pH 7.0, 30°C); Saccharomyces cerevisiae [Deng 2014]
- 7.79 µmol/min/mg (purified wild-type sucrase-isomaltase, sucrase activity); Suncus murinus [Takesue 2001]
- 7.9 µmol/min/mg (substrate isomaltriose, pH 7.0, 30°C); Saccharomyces cerevisiae [Deng 2014]
- 74 µmol/min/mg (substrate palatinose, pH 7.0, 30°C); Saccharomyces cerevisiae [Deng 2014]
- 8.08 µmol/min/mg (purified wild-type sucrase-isomaltase, isomaltase activity); Suncus murinus [Takesue 2001]
- 8.6 µmol/min/mg (isomaltotriose); Bifidobacterium breve [Pokusaeva 2009]
- 8.6 µmol/min/mg (substrate isomaltriose, pH 7.0, 30°C); Saccharomyces cerevisiae [Deng 2014]
- 8.74 µmol/min/mg (purified recombinant enzyme + coexpressed GroES); Parageobacillus thermoglucosidasius [Watanabe 2002]
- 9.46 µmol/min/mg (purified recombinant enzyme + coexpressed GroES and GroEL); Parageobacillus thermoglucosidasius [Watanabe 2002]
- 9.48 µmol/min/mg (purified recombinant enzyme + coexpressed GroEL); Parageobacillus thermoglucosidasius [Watanabe 2002]

Enzyme: EC 3.2.1.10: oligo-1,6-glucosidase.

References:
[Galand 1990] Galand, G. First purification and characterization of a sucrase-isomaltase from goose kidney microvillous membrane (1990), Biochim. Biophys. Acta, 1033, 35-40.
[Kano 1996] Kano, T.; Usami, Y.; Adachi, T.; Tatematsu, M.; Hirano, K. Inhibition of purified human sucrase and isomaltase by ethanolamine derivatives (1996), Biol. Pharm. Bull., 19, 341-344.
[Schönert 1998] Schönert, S.; Buder, T.; Dahl, M.K. Identification and enzymatic characterization of the maltose-inducible alpha-glucosidase MalL (sucrase-isomaltase-maltase) of Bacillus subtilis (1998), J. Bacteriol., 180, 2574-2578.
[Watanabe 1989] Watanabe, K.; Iha, H.; Ohashi, A.; Suzuki, Y. Cloning and expression in Escherichia coli of an extremely thermostable oligo-1,6-glucosidase gene from Bacillus thermoglucosidasius (1989), J. Bacteriol., 171, 1219-1222.
[Plant 1988] Plant, A.R.; Parratt, S.; Daniel, R.M.; Morgan, H.W. A cell-associated oligo-1,6-alpha-glucosidase from an extremely thermophilic anaerobic bacterium, Thermoanaerobium Tok6-B1 (1988), Biochem. J., 255, 865-868.
[Suzuki 1986] Suzuki, Y.; Tomura, Y. Purification and characterization of Bacillus coagulans oligo-1,6-glucosidase (1986), Eur. J. Biochem., 158, 77-83.
[Wacker 1984] Wacker, H.; Aggeler, R.; Kretchmer, N.; O'Neill, B.; Takesue, Y.; Semenza, G. A two-active site one-polypeptide enzyme: the isomaltase from sea lion small intestinal brush-border membrane. Its possible phylogenetic relationship with sucrase-isomaltase (1984), J. Biol. Chem., 259, 4878-4884.
[Suzuki 1983] Suzuki, Y.; Takii, Y.; Taguchi, H. A simplified method of the purification of Bacillus cereus ATCC 7064 exo-oligo-1,6-glucosidase by the use of immunosorbent (1983), Eur. J. Appl. Microbiol. Biotechnol., 18, 254-256.
[Suzuki 1982a] Suzuki, Y.; Aoki, R.; Hayashi, H. Assignment of a p-nitrophenyl-alpha-D-glucopyranoside hydrolyzing alpha-glucosidase of Bacillus cereus ATCC 7064 to an exo-oligo-1,6-glucosidase (1982), Biochim. Biophys. Acta, 704, 476-483.
[Suzuki 1979] Suzuki, Y.; Ueda, Y.; Nakamura, N.; Abe, S. Hydrolysis of low molecular weight isomaltosaccharides by a p-nitrophenyl-alpha-D-glucopyranoside-hydrolyzing alpha-glucosidase from a thermophile, Bacillus thermoglucosidius KP 1006 (1979), Biochim. Biophys. Acta, 566, 62-66.
[Yamamoto 1990] Yamamoto, M.; Horikoshi, K. Purification and properties of an oligo-1,6-glucosidase from alkalophilic Bacillus species (1990), Carbohydr. Res., 197, 227-235.
[van den Broek 2003] van den Broek, L.A.M.; Struijs, K.; Verdoes, J.C.; Beldman, G.; Voragen, A.G.J. Cloning and characterization of two alpha-glucosidases from Bifidobacterium adolescentis DSM20083 (2003), Appl. Microbiol. Biotechnol., 61, 55-60.
[Lohse 2000] Lohse, A.; Hardlei, T.; Jensen, A.; Plesner, I.W.; Bols, M. Investigation of the slow inhibition of almond beta-glucosidase and yeast isomaltase by 1-azasugar inhibitors: evidence for the 'direct binding' model (2000), Biochem. J., 349, 211-215.
[Takesue 2001] Takesue, Y.; Yokota, K.; Oda, S.; Takesue, S. Comparison of sucrase-free isomaltase with sucrase-isomaltase purified from the house musk shrew Suncus murinus (2001), Biochim. Biophys. Acta, 1544, 341-349.
[Watanabe 2001] Watanabe, K.; Miyake, K.; Suzuki, Y. Identification of catalytic and substrate-binding site residues in Bacillus cereus ATCC7064 oligo-1,6-glucosidase (2001), Biosci. Biotechnol. Biochem., 65, 2058-2064.
[Watanabe 2002] Watanabe, K.; Fujiwara, H.; Inui, K.; Suzuki, Y. Oligo-1,6-glucosidase from a thermophile, Bacillus thermoglucosidasius KP1006, was efficiently produced by combinatorial expression of GroEL in Escherichia coli (2002), Biotechnol. Appl. Biochem., 35, 35-43.
[Frandsen 2002] Frandsen, T.P.; Palcic, M.M.; Svensson, B. Substrate recognition by three family 13 yeast alpha-glucosidases. Evaluation of deoxygenated and conformationally biased isomaltosides (2002), Eur. J. Biochem., 269, 728-734.
[Yamaguchi 2004] Yamaguchi, K.; Morimoto, N.; Wang, Y.; Watanabe, K.; Unno, T.; Ito, H.; Matsui, H. Cloning and expression of an oligo-1,6-glucosidase gene from Arthrobacter globiformis I42 and biochemical characterization of the recombinant enzyme (2004), J. Appl. Glycosci., 51, 37-40.
[Noguchi 2003] Noguchi, A.; Yano, M.; Ohshima, Y.; Hemmi, H.; Inohara-ochiai, M.; Okada, M.; Min, K.s.; Nakayama, T.; Nishino, T. Deciphering the molecular basis of the broad substrate specificity of alpha-glucosidase from Bacillus sp. SAM1606 (2003), J. Biochem., 134, 543-550.
[Proepsting 2003] Proepsting, M.J.; Jacob, R.; Naim, H.Y. A glutamine to proline exchange at amino acid residue 1098 in sucrase causes a temperature-sensitive arrest of sucrase-isomaltase in the endoplasmic reticulum and cis-Golgi (2003), J. Biol. Chem., 278, 16310-16314.
[Pokusaeva 2009] Pokusaeva, K.; OConnell-Motherway, M.; Zomer, A.; Fitzgerald, G.F.; van Sinderen, D. Characterization of two novel alpha-glucosidases from Bifidobacterium breve UCC2003 (2009), Appl. Environ. Microbiol., 75, 1135-1143.
[Minami 2008] Minami, Y.; Kuriyama, C.; Ikeda, K.; Kato, A.; Takebayashi, K.; Adachi, I.; Fleet, G.W.; Kettawan, A.; Okamoto, T.; Asano, N. Effect of five-membered sugar mimics on mammalian glycogen-degrading enzymes and various glucosidases (2008), Bioorg. Med. Chem., 16, 2734-2740.
[Quezada-Calvillo 2008] Quezada-Calvillo, R.; Sim, L.; Ao, Z.; Hamaker, B.R.; Quaroni, A.; Brayer, G.D.; Sterchi, E.E.; Robayo-Torres, C.C.; Rose, D.R.; Nichols, B.L. Luminal starch substrate "brake" on maltase-glucoamylase activity is located within the glucoamylase subunit (2008), J. Nutr., 138, 685-692.
[Sim 2010] Sim, L.; Willemsma, C.; Mohan, S.; Naim, H.Y.; Pinto, B.M.; Rose, D.R. Structural basis for substrate selectivity in human maltase-glucoamylase and sucrase-isomaltase N-terminal domains (2010), J. Biol. Chem., 285, 17763-17770.
[Jones 2011] Jones, K.; Sim, L.; Mohan, S.; Kumarasamy, J.; Liu, H.; Avery, S.; Naim, H.Y.; Quezada-Calvillo, R.; Nichols, B.L.; Pinto, B.M.; Rose, D.R. Mapping the intestinal alpha-glucogenic enzyme specificities of starch digesting maltase-glucoamylase and sucrase-isomaltase (2011), Bioorg. Med. Chem., 19, 3929-3934.
[Eskandari 2011] Eskandari, R.; Jones, K.; Rose, D.R.; Pinto, B.M. Selectivity of 3-O-methylponkoranol for inhibition of N- and C-terminal maltase glucoamylase and sucrase isomaltase, potential therapeutics for digestive disorders or their sequelae (2011), Bioorg. Med. Chem. Lett., 21, 6491-6494.
[Natori 2014] Natori, Y.; Sakuma, T.; Yoshimura, Y.; Kinami, K.; Hirokami, Y.; Sato, K.; Adachi, I.; Kato, A.; Takahata, H. Synthesis and biological evaluation of alpha-1-C-4'-arylbutyl-L-arabinoiminofuranoses, a new class of alpha-glucosidase inhibitors (2014), Bioorg. Med. Chem. Lett., 24, 3298-3301.
[Deng 2014] Deng, X.; Petitjean, M.; Teste, M.; Kooli, W.; Tranier, S.; Francois, J.; Parrou, J. Similarities and differences in the biochemical and enzymological properties of the four isomaltases from Saccharomyces cerevisiae (2014), FEBS Open Bio, 4, 200-212.
[Delgado 2017] Delgado, S.; Florez, A.B.; Guadamuro, L.; Mayo, B. Genetic and biochemical characterization of an oligo-alpha-1,6-glucosidase from Lactobacillus plantarum (2017), Int. J. Food Microbiol., 246, 32-39 .
[Gericke 2017] Gericke, B.; Schecker, N.; Amiri, M.; Naim, H.Y. Structure-function analysis of human sucrase-isomaltase identifies key residues required for catalytic activity (2017), J. Biol. Chem., 292, 11070-11078 .
[Sakulkeo 2022] Sakulkeo, O.; Wattanapiromsakul, C.; Pitakbut, T.; Dej-Adisai, S. Alpha-glucosidase inhibition and molecular docking of isolated compounds from traditional Thai medicinal plant, Neuropeltis racemosa Wall (2022), Molecules, 27, 639.